platycodigenin 3-O-(glucopyranosyl-(1-3)-glucopyranosyl)-28-O-(apiofuranosyl-(1-3)-xylopyranosyl-(1-4)-rhamnopyranosyl-(1-2)-arabinopyranoside)
Homo sapiens, Comparative Toxicogenomics Database, MeSH C548432

Platycodigenin 3-O-(glucopyranosyl-(1-3)-glucopyranosyl)-28-O-(apiofuranosyl-(1-3)-xylopyranosyl-(1-4)-rhamnopyranosyl-(1-2)-arabinopyranoside) results in decreased expression of protein:
- CD274 (PMID 31150782)

Effects on cell and tissue processes:
- platycodigenin 3-O-(glucopyranosyl-(1-3)-glucopyranosyl)-28-O-(apiofuranosyl-(1-3)-xylopyranosyl-(1-4)-rhamnopyranosyl-(1-2)-arabinopyranoside) results in increased negative regulation of cell population proliferation, in Cell Line, Tumor (PMID 15971131)
